Lipoyl-Protein (cpd27417) in ModelSEED biochemistry

MetaCyc Lipoyl-Protein

Formed in:
- H2O + Lipoyl-Protein-N6-lipoyllysine <=> (R)-Lipoic acid + Lipoyl-Protein (rxn23330, EC 3.5.1.-)
- NAD + Dihydro-Lipoyl-Proteins <=> NADH + H+ + Lipoyl-Protein (rxn37894, EC 1.8.1.4)
Consumed in:
- Lipoyl-Protein + PROTEIN-LIPOYLLYSINE <=> Gcv-H + Lipoyl-Protein-N6-lipoyllysine (rxn23331)
- Lipoyl-Protein + Octanoylated-Gcv-H <=> Gcv-H + Octanoylated-domains (rxn23335, EC 2.3.1.-)
- Lipoyl-AMP + Lipoyl-Protein <=> AMP + Lipoyl-Protein-N6-lipoyllysine (rxn25056, EC 2.7.7.63)
- ATP + octanoate + Lipoyl-Protein <=> PPi + AMP + Octanoylated-domains (rxn26097)
- Octanoyl-ACP + Lipoyl-Protein <=> ACP + Octanoylated-domains (rxn26482, EC 2.3.1.181)